Pla2g4a: innate immunity interactions
Curated in InnateDB. Organism: Mus musculus.

- Complex of 3 interactors (physical association). anti bait coimmunoprecipitation, neuron, brain, PMID 17583757; cosedimentation through density gradient, hippocampus, PMID 14561756; anti bait coimmunoprecipitation, hippocampus, PMID 14561756
- Complex of 3 interactors (physical association). anti bait coimmunoprecipitation, platelet, peripheral blood, PMID 18840708
- Pla2g4a interacts with Cebpd (physical association; Pla2g4a dna). chromatin immunoprecipitation array, macrophage, bone marrow, PMID 19270711